Network: Mutation-inactivated THRA to thyroid hormone signaling pathway
KEGG network element N00799, Homo sapiens
Type: Variant

Definition
(SLC16A10,SLC16A2) -> T3 // THRA* -- RXR

Steps
(1) (SLC16A10,SLC16A2) leads to T3 (Triiodothyronine).
(2) T3 has lost its interaction with THRA*.
(3) THRA* binds RXR (RXRA, RXRB, RXRG).

Variants
  7067v1 (THRA*)  THRA mutation

Metabolites
  Triiodothyronine (C02465)

Genes
  SLC16A10; solute carrier family 16 member 10 (GeneID 117247)
  SLC16A2; solute carrier family 16 member 2 (GeneID 6567)
  THRA; thyroid hormone receptor alpha (GeneID 7067)
  RXRA; retinoid X receptor alpha (GeneID 6256)
  RXRB; retinoid X receptor beta (GeneID 6257)
  RXRG; retinoid X receptor gamma (GeneID 6258)

Network maps
  TRH-TSH-TH signaling (nt06322)

Diseases
  Congenital nongoitrous hypothyroidism (CHNG) (H00250)

References
  Bassett JH and Williams GR. Role of Thyroid Hormones in Skeletal Development and Bone Maintenance. Endocr Rev 37:135-87 (2016) doi:10.1210/er.2015-1106
  Dumitrescu AM and Refetoff S. Impaired Sensitivity to Thyroid Hormone: Defects of Transport, Metabolism and Action Endotext (2000)
  Singh BK and Yen PM. A clinician's guide to understanding resistance to thyroid hormone due to receptor mutations in the TRalpha and TRbeta isoforms. Clin Diabetes Endocrinol 3:8 (2017) doi:10.1186/s40842-017-0046-z
  Cortes E et al. Cellulitis and spondylitis due to Streptococcus pneumoniae. Clin Infect Dis 21:696 (1995) PMID:8527577
